Tln1: innate immunity interactions
Curated in InnateDB. Organism: Mus musculus.

Eed physically associates with Tln1 (physical association). coimmunoprecipitation, stem cell, embryo, PMID 24457600